Reaction: 1,2-Diacyl-sn-glycerol(16:1(9Z)/20:4(5Z,8Z,11Z,14Z)) (MNXM1091528) + Phosphatidylethanolamine(18:0/16:0) (MNXM1093867) = Triacylglycerol (16:1(9Z)/20:4(5Z,8Z,11Z,14Z)/16:0) (MNXM1094199) + 1-octadecanoyl-sn-glycero-3-phosphoethanolamine (MNXM722840)
Not balanced or not checked.
Compounds:
- 1,2-Diacyl-sn-glycerol(16:1(9Z)/20:4(5Z,8Z,11Z,14Z)) (MNXM1091528; biggM:12dgr1619Z204n6)
- Phosphatidylethanolamine(18:0/16:0) (MNXM1093867; biggM:pe180160)
- Triacylglycerol (16:1(9Z)/20:4(5Z,8Z,11Z,14Z)/16:0) (MNXM1094199; biggM:tag1619Z204n6160)
- 1-octadecanoyl-sn-glycero-3-phosphoethanolamine (MNXM722840; chebi:75036), C23H48NO7P, charge 0, SMILES CCCCCCCCCCCCCCCCCC(=O)OC[C@@H](O)COP(=O)([O-])OCC[NH3+]

The same reaction in each source database:
- BiGG: 1-Acyl-sn-glycero-3-phosphoethanolamine (n-C18:0) + Triacylglycerol (16:1(9Z)/20:4(5Z,8Z,11Z,14Z)/16:0) = 1,2-Diacyl-sn-glycerol(16:1(9Z)/20:4(5Z,8Z,11Z,14Z)) + Phosphatidylethanolamine(18:0/16:0)

Names: Phospholipid: diacylglycerol acyltransferase (16:1(9Z)/20:4(5Z,8Z,11Z,14Z)/16:0)

Source identifiers: BiGG PLDAGAT_HDE_ARA_PALM_PE_12_c
MetaNetX MNXR161222
